MNXR206814: reaction in the MetaNetX namespace

Reaction: R total (MNXM1563866) [side 1] = R total (MNXM1563866) [side 2]
Mass and charge balanced. Transport between compartments.
Compounds:
- R total (MNXM1563866; vmhM:Rtotal), CO2*, charge -1, SMILES [*]C(=O)[O-]

The same reaction in each source database:
- VMH RTOTALt: R total [extracellular] => R total [cytosol]
- VMH Rtotalter: R total [cytosol] => R total [endoplasmic reticulum]
- VMH Rtotaltg: R total [cytosol] => R total [Golgi]
- VMH Rtotaltl: R total [cytosol] => R total [lysosome]
- VMH Rtotaltp: R total [cytosol] => R total [peroxisome]
